gold chloride
Homo sapiens, Comparative Toxicogenomics Database, MeSH C038016

Gold chloride results in decreased activity of protein:
- DIO1 (PMID 34662569)

Gold chloride results in decreased secretion of protein:
- IL2 (PMID 27714827)

Effects on cell and tissue processes:
- gold chloride results in increased apoptotic process, in T-Lymphocytes (PMID 27714827)
- gold chloride results in decreased cell population proliferation, in T-Lymphocytes (PMID 27714827)
- gold chloride results in increased T cell migration, in Skin (PMID 7763084)
